Transcription factor: EGR3 (early growth response 3)
Species: Homo sapiens
Database: CollecTRI
Content: signed transcription factor to target gene interactions collected from curated and text-mined resources

Activated targets (5):
- CAT (catalase): TRRUST; PMID 1906159
- FASLG (Fas ligand): ExTRI, NTNU curated; PMID 10508276, 10556800, 10755616, 11254710, 11397794, 11745351, 11909874, 15173177, 9632757, 9915863
- IL4 (interleukin 4): CytReg; PMID 19915002
- NAB2 (NGFI-A binding protein 2): ExTRI, GEREDB, SIGNOR, TRRUST; PMID 15171706, 18203138, 19706684, 20506119
- PRL (prolactin): GEREDB; PMID 2285405

Repressed targets (1):
- EGR1 (early growth response 1): GEREDB; PMID 18203138

Targets with no sign in the literature, counted as activated by default (26):
- NTRK1 (neurotrophic receptor tyrosine kinase 1): ExTRI; PMID 16901909
- BCL2L1 (BCL2 like 1): GEREDB; PMID 15210792
- GADD45B (growth arrest and DNA damage inducible beta): ExTRI; PMID 16115627
- IFNGR1 (interferon gamma receptor 1): ExTRI; PMID 23935197
- IGBP1 (immunoglobulin binding protein 1): ExTRI; PMID 16091474, 16901909
- JUN (Jun proto-oncogene, AP-1 transcription factor subunit): ExTRI; PMID 1906159
- GRIN1 (glutamate ionotropic receptor NMDA type subunit 1): ExTRI; PMID 22035109
- CREBBP (CREB binding lysine acetyltransferase): ExTRI; PMID 19433445
- TYROBP (transmembrane immune signaling adaptor TYROBP): ExTRI; PMID 21421043
- ARC (activity regulated cytoskeleton associated protein): ExTRI, NTNU curated; PMID 16287845
- ZNF354C (zinc finger protein 354C): ExTRI; PMID 15171706
- FXN (frataxin): ExTRI, NTNU curated; PMID 20808827
- CSF2 (colony stimulating factor 2): ExTRI; PMID 20802406
- BDNF (brain derived neurotrophic factor): ExTRI; PMID 16901909, 22035109
- EGR2 (early growth response 2): ExTRI; PMID 20506119, 9915863
- BTK (Bruton tyrosine kinase): ExTRI; PMID 11254710
- GABRB3 (gamma-aminobutyric acid type A receptor subunit beta3): ExTRI; PMID 22082659
- TNF (tumor necrosis factor): ExTRI; PMID 23485457
- NOTCH1 (notch receptor 1): ExTRI; PMID 24743148
- NGFR (nerve growth factor receptor): ExTRI; PMID 17916431
- NGF (nerve growth factor): ExTRI; PMID 23467373
- TREM1 (triggering receptor expressed on myeloid cells 1): ExTRI; PMID 21421043
- GABRA4 (gamma-aminobutyric acid type A receptor subunit alpha4): ExTRI, GEREDB; PMID 16091474, 16901909, 20670676
- CD40LG (CD40 ligand): ExTRI; PMID 16393964
- CYP19A1 (cytochrome P450 family 19 subfamily A member 1): ExTRI; PMID 23485457
- SPRY1 (sprouty RTK signaling antagonist 1): TRRUST; PMID 21826097
